MNXR173440: R05840

Reaction: L-alanine + 2-oxobutanoate + glycolaldehyde = pyridoxine
Not balanced or not checked.
Compounds:
- L-alanine (MNXM1105732; chebi:57972), C3H7NO2, charge 0, SMILES C[C@H]([NH3+])C(=O)[O-]
- 2-oxobutanoate (MNXM159; chebi:16763), C4H5O3, charge -1, SMILES CCC(=O)C(=O)[O-]
- glycolaldehyde (MNXM734590; chebi:17071), C2H4O2, charge 0, SMILES O=CCO
- pyridoxine (MNXM419; chebi:16709), C8H11NO3, charge 0, SMILES CC1=NC=C(CO)C(CO)=C1O

The same reaction in each source database:
- ModelSEED rxn15553 (R05840): L-Alanine + 2-Oxobutyrate + Glycolaldehyde = Pyridoxol
